(+)-secoisolariciresinol diglucoside biosynthesis (MetaCyc pathway)

2 reactions in ModelSEED biochemistry, ordered through shared intermediates.

1. UDP-glucose + (+)-secoisolariciresinol <=> UDP + H+ + (+)-secoisolariciresinol monoglucoside
  unnamed reaction, rxn48152; dG'0 -3.0 +/- 0.6 kcal/mol (eQuilibrator)
2. UDP-glucose + (+)-secoisolariciresinol monoglucoside <=> UDP + H+ + (+)-secoisolariciresinol diglucoside
  unnamed reaction, rxn42394; dG'0 -3.0 +/- 0.6 kcal/mol (eQuilibrator)

Classes: Lignan Biosynthesis; Phenylpropanoid Derivative Biosynthesis; Secondary Metabolite Biosynthesis